Reaction: L-glutamine (MNXM37) [side 1] + L-arginine (MNXM739527) [side 2] = L-glutamine (MNXM37) [side 2] + L-arginine (MNXM739527) [side 1]
Mass and charge balanced. Transport between compartments.
Compounds:
- L-glutamine (MNXM37; chebi:58359), C5H10N2O3, charge 0, SMILES NC(=O)CC[C@H]([NH3+])C(=O)[O-]
- L-arginine (MNXM739527; chebi:32682), C6H15N4O2, charge 1, SMILES NC(=[NH2+])NCCC[C@H]([NH3+])C(=O)[O-]

The same reaction in each source database:
- BiGG: L-Arginine [cytosol] + L-Glutamine [extracellular] = L-Glutamine [cytosol] + L-Arginine [extracellular]
- MetaCyc: L-glutamine [outside] + L-arginine [inside] => L-glutamine [inside] + L-arginine [outside]
- ModelSEED: L-Arginine [inside] + L-Glutamine [outside] = L-Arginine [outside] + L-Glutamine [inside]
- VMH: L-glutamine [cytosol] + L-arginine [extracellular] => L-glutamine [extracellular] + L-arginine [cytosol]

Names: Amino Acid-Polyamine-Organocation (APC); sodium independent glutamine/arginine exchange; TRANS-RXN66-1231.ce
EC numbers: 2.A.3.8.15
Source identifiers: BiGG r2010, MetaCyc TRANS-RXN66-1231, ModelSEED rxn27379, VMH r2010
MetaNetX MNXR105921
